Category: Respiratory Syncytial Virus Infections
Organism: Homo sapiens
Source: DisGeNet, disease

Members (5):
ICAM1, IFNG, PDE12, SARM1, TICAM1